Cloaca development enabled by gdf11 Drer
Organism: Danio rerio
Type: Gene Ontology causal activity model

Activities:
1. activity of gdf11 [mutant phenotype: PMID 40055488]
   is causally upstream of or within pronephros development [mutant phenotype: PMID 40055488]

2. activity of gdf11 [mutant phenotype: PMID 40055488]
   is causally upstream of or within cloaca development [mutant phenotype: PMID 40055488]

Gene products: gdf11